Pathway figure: Drug induced ER stress response regulation in trypanosomes: (a) Elevated expression of Sirtuins in ER stress might activate autophagy by deacetylating ATG proteins, and sirtuins regulate subsequent switch to apoptosis at a higher stress level
Paper: The ultimate fate determinants of drug induced cell-death mechanisms in Trypanosomatids. Payel Das, et al. Int J Parasitol Drugs Drug Resist. 2021 Apr;15:81-91. PMC7900639, Fig. 2
Automatic matches of the figure's words to Homo sapiens gene names (unchecked): ATF6, EIF2A, ATG7, ATG5, UFM1, UBA5

Caption: Drug induced ER stress response regulation in trypanosomes: (a) Elevated expression of Sirtuins in ER stress might activate autophagy by deacetylating ATG proteins, and sirtuins regulate subsequent switch to apoptosis at a higher stress level. (b)Activated PERK phosphorylates elf2α that leads to translation arrest, while up-regulated GRP78/Bip and Sirtuins activates an Unfolded Protein response. (c,d) Drug bound protein complex or misfolded proteins might induce proteasomal degradation by regulating the unique mitochondrial conjugating system UFM1, which, when fails, could activate SL-RNA depletion leading to a cell-death pathway different from the classical apoptotic pathway.
